glycerol-3-phosphate to hydrogen peroxide electron transport (MetaCyc pathway)

2 reactions in ModelSEED biochemistry, ordered through shared intermediates.

1. H2O2 + Menaquinols <=> 2 H2O + Menaquinones
  unnamed reaction, rxn44530
2. Glycerol-3-phosphate + Menaquinones <=> Glycerone-phosphate + Menaquinols
  unnamed reaction, rxn44862

Classes: Electron Transfer; Generation of Precursor Metabolite and Energy